# Calcium salicylate
KEGG compound C19600

Properties
* Formula: C14H10CaO6
* Exact mass: 314.0103
* Mol weight: 314.30

Cross-references
* CAS: 824-35-1
* PubChem: 163311898
